A drug

[Properties]
* Formula: C21H23N3O7S
* Exact mass: 461.1257
* Mol weight: 461.49

[Efficacy]
* Antibacterial, Cell wall biosynthesis inhibitor

[Targets]
* penicillin binding protein

[Pathways of the targets]
* Peptidoglycan biosynthesis (ko00550)

[Interactions]
* Drug interaction

[Class]
* Antibacterial
* DG01710  beta-Lactam antibiotic
* DG01713  Penicillin skeleton group
* DG01480  Penicillin

This drug is Lenampicillin (INN).
KEGG drug D08110

[Classification]
* Drug groups > Antibacterial > DG01710  beta-Lactam antibiotic > DG01713  Penicillin skeleton group > DG01480  Penicillin > DG01432  Lenampicillin
* Antimicrobials > Antibacterials > Cell wall biosynthesis inhibitor, beta-lactam > Other penicillin

[Comment]
* beta-Lactam, penicillin, Semisynthetic penicillin: moderate spectrum penicillin
* Chemical structure group: DG01432

[Cross-references]
* CAS: 86273-18-9
* PubChem: 96024800
* ChEBI: 135748
* LigandBox: D08110
* NIKKAJI: J32.862F
